EPHA4: pathway-derived functional interactions
Reactome functional interaction network. Organism: Homo sapiens.

- EPHA4 acts on [activation] CBL, CDK5, PLCG1, RHOA.
- EPHA4 is acted on by [activation, same complex, same reaction, shared input] BLK, FGR, FYN, HCK, LCK, LYN, SRC, YES1.
- EPHA4 is acted on by [expression control] RAD21.
- EPHA4 is functionally linked, without direction, to [same complex, shared input] ARHGEF15, EFNA1, EFNA2, EFNA3, EFNA4, EFNA5, NGEF, VAV2, VAV3.
- EPHA4 is functionally linked, without direction, to [same complex] ADAM10.
- EPHA4 is functionally linked, without direction, to [shared input] EFNB1, EFNB2, EFNB3, EPHA1, EPHA10, EPHA2, EPHA3, EPHA5, EPHA6, EPHA7, EPHA8, EPHB1, EPHB2, EPHB3, EPHB4, EPHB6.